ZNF683 (Homo sapiens): relations recorded in Comparative Toxicogenomics Database
Pathway Commons computed the links between genes from records about chemicals. Many just mean that two genes share a chemical or a treatment in the cited papers.

ZNF683 has its state changed by CXCL8 [PMID 25435355, 28238931]; HSPA1A [PMID 25435355, 31730894].
ZNF683 is affected by amiodarone [PMID 19774075]; benzo[a]pyrene [PMID 25435355, 27901495]; testosterone [PMID 33359661]; valproic acid [PMID 29154799].